# menaquinone C8-methyltransferase
EC 2.1.1.350
Class: Transferases > Transferring one-carbon groups > Methyltransferases
Systematic name: S-adenosyl-L-methionine:menaquinone C8-methyltransferase
Also called: mqnK (gene name); menK (gene name)

Reaction:
* (1) 2 S-adenosyl-L-methionine + a menaquinone + reduced flavodoxin = S-adenosyl-L-homocysteine + L-methionine + 5'-deoxyadenosine + an 8-methylmenaquinone + oxidized flavodoxin
* (2) 2 S-adenosyl-L-methionine + a 2-demethylmenaquinone + reduced flavodoxin = S-adenosyl-L-homocysteine + L-methionine + 5'-deoxyadenosine + a 2-demethyl-8-methylmenaquinone + oxidized flavodoxin

Reactions in KEGG:
* 2 S-Adenosyl-L-methionine + Menaquinone + Reduced flavodoxin <=> S-Adenosyl-L-homocysteine + L-Methionine + 5'-Deoxyadenosine + 8-Methylmenaquinone + Oxidized flavodoxin (R12238)
* 2 S-Adenosyl-L-methionine + 2-Demethylmenaquinone + Reduced flavodoxin <=> S-Adenosyl-L-homocysteine + L-Methionine + 5'-Deoxyadenosine + 2-Demethyl-8-methylmenaquinone + Oxidized flavodoxin (R12239)

Substrates:
* S-adenosyl-L-methionine; menaquinone; reduced flavodoxin; 2-demethylmenaquinone

Products:
* S-adenosyl-L-homocysteine; L-methionine; 5'-deoxyadenosine; 8-methylmenaquinone; oxidized flavodoxin; 2-demethyl-8-methylmenaquinone

Comment:
* The enzyme, found in a wide range of bacteria and archaea, is a radical SAM (AdoMet) enzyme that utilizes two molecules of S-adenosyl-L-methionine, one as the methyl group donor, and one for the creation of a 5'-deoxyadenosine radical that drives the reaction forward.

Orthologs:
* menaquinone C8-methyltransferase (mqnK, menK, K23078)

History:
* EC 2.1.1.350 created 2018

References:
* Hein S et al. A class C radical S-adenosylmethionine methyltransferase synthesizes 8-methylmenaquinone. Mol Microbiol 104:449-462 (2017) PMID:28164386
